Organism: Homo sapiens
Source: miRTarBase
Content: experimentally tested microRNA to target interactions; genes are those of the organism named

Repressed targets with strong evidence (4):
- CYLD (CYLD lysine 63 deubiquitinase): Immunoprecipitaion, Luciferase reporter assay, qRT-PCR, Western blot (site GUUGUUACUGUUGCUAAGGAUUU); PMID 25595906
- CYP3A5 (cytochrome P450 family 3 subfamily A member 5): Luciferase reporter assay, Western blotting, qRT-PCR; PMID 31955224
- OTUD7B (OTU deubiquitinase 7B): Immunoprecipitaion, Luciferase reporter assay, qRT-PCR, Western blot (site AAACCUCUCCAUUCUAAGGAUGA); PMID 25595906
- TAX1BP1 (Tax1 binding protein 1): Immunoprecipitaion, Luciferase reporter assay, qRT-PCR, Western blot (site CUGAAUAAAGGAUACAAGGAUUA); PMID 25595906

Weak evidence from CLASH, PMID 23622248 (12):
- KDM1A (lysine demethylase 1A)
- MOV10L1 (Mov10 like RNA helicase 1)
- MCM2 (minichromosome maintenance complex component 2)
- EXTL3 (exostosin like glycosyltransferase 3)
- SLC36A1 (solute carrier family 36 member 1)
- ZNF227 (zinc finger protein 227)
- CPNE1 (copine 1)
- SNRPD3 (small nuclear ribonucleoprotein D3 polypeptide)
- APP (amyloid beta precursor protein)
- PKNOX1 (PBX/knotted 1 homeobox 1)
- NFXL1 (nuclear transcription factor, X-box binding like 1)
- PLEKHB2 (pleckstrin homology domain containing B2)

Weak evidence from HITS-CLIP, PMID 19536157 (6):
- MYO5A (myosin VA)
- MBNL1 (muscleblind like splicing regulator 1)
- ZBTB34 (zinc finger and BTB domain containing 34)
- GTF2F2 (general transcription factor IIF subunit 2)
- TTLL12 (tubulin tyrosine ligase like 12)
- CT62 (cancer/testis associated 62)

Weak evidence from HITS-CLIP, PMID 23313552 (4):
BAMBI, GSTCD, PARD6B, SFT2D2

Weak evidence from HITS-CLIP, PMID 23824327 (79):
- YME1L1 (YME1 like 1 ATPase)
- GPM6B (glycoprotein M6B)
- SLC38A9 (solute carrier family 38 member 9)
- PRKAA2 (protein kinase AMP-activated catalytic subunit alpha 2)
- INIP (INTS3 and NABP interacting protein)
- PTPN14 (protein tyrosine phosphatase non-receptor type 14)
- HSD3B1 (hydroxy-delta-5-steroid dehydrogenase, 3 beta- and steroid delta-isomerase 1)
- SRSF1 (serine and arginine rich splicing factor 1)
- TMX4 (thioredoxin related transmembrane protein 4)
- FUT2 (fucosyltransferase 2 (H blood group))
- GABRG2 (gamma-aminobutyric acid type A receptor subunit gamma2)
- KIF1C (kinesin family member 1C)
- OTOG (otogelin)
- FSD1L (fibronectin type III and SPRY domain containing 1 like)
- POLR1B (RNA polymerase I subunit B)
- RGS6 (regulator of G protein signaling 6)
- SRSF2 (serine and arginine rich splicing factor 2)
- CDKAL1 (CDKAL1 threonylcarbamoyladenosine tRNA methylthiotransferase)
- SCYL3 (SCY1 like pseudokinase 3)
- MPIG6B (megakaryocyte and platelet inhibitory receptor G6b)
- USF3 (upstream transcription factor family member 3)
- CRX (cone-rod homeobox)
- SLC35B3 (solute carrier family 35 member B3)
- ZBTB8B (zinc finger and BTB domain containing 8B)
- CCP110 (centriolar coiled-coil protein 110)
- RMDN1 (regulator of microtubule dynamics 1)
- NOX5 (NADPH oxidase 5)
- MED17 (mediator complex subunit 17)
- KCNT2 (potassium sodium-activated channel subfamily T member 2)
- PRRC2A (proline rich coiled-coil 2A)
- TUBGCP5 (tubulin gamma complex component 5)
- SLC8A1 (solute carrier family 8 member A1)
- RBBP4 (RB binding protein 4, chromatin remodeling factor)
- TACC1 (transforming acidic coiled-coil containing protein 1)
- SYNJ2BP (synaptojanin 2 binding protein)
- PRRC2B (proline rich coiled-coil 2B)
- FFAR4 (free fatty acid receptor 4)
- GARIN1A (golgi associated RAB2 interactor 1A)
- CYSLTR2 (cysteinyl leukotriene receptor 2)
- CKAP2L (cytoskeleton associated protein 2L)
- PRRG4 (proline rich and Gla domain 4)
- GGT6 (gamma-glutamyltransferase 6)
- TMEM242 (transmembrane protein 242)
- RAB17 (RAB17, member RAS oncogene family)
- DNAJC21 (DnaJ heat shock protein family (Hsp40) member C21)
- ST6GALNAC3 (ST6 N-acetylgalactosaminide alpha-2,6-sialyltransferase 3)
- GNAQ (G protein subunit alpha q)
- STAT1 (signal transducer and activator of transcription 1)
- CYP2U1 (cytochrome P450 family 2 subfamily U member 1)
- PPIL2 (peptidylprolyl isomerase like 2)
- COMMD2 (COMM domain containing 2)
- RUSF1 (RUS family member 1)
- SIK3 (SIK family kinase 3)
- KLRD1 (killer cell lectin like receptor D1)
- OR9Q1 (olfactory receptor family 9 subfamily Q member 1)
- HAPSTR1 (HUWE1 associated protein modifying stress responses)
- H2AX (H2A.X variant histone)
- PGBD4 (piggyBac transposable element derived 4)
- PIP4K2A (phosphatidylinositol-5-phosphate 4-kinase type 2 alpha)
- UBE4B (ubiquitination factor E4B)
- VANGL2 (VANGL planar cell polarity protein 2)
- ITPRIPL1 (ITPRIP like 1)
- SRRD (SRR1 domain containing)
- POLR1A (RNA polymerase I subunit A)
- ARK2C (arkadia (RNF111) C-terminal like ring finger ubiquitin ligase 2C)
- SLC1A1 (solute carrier family 1 member 1)
- DENND6B (DENN domain containing 6B)
- BLOC1S3 (biogenesis of lysosomal organelles complex 1 subunit 3)
- AAK1 (AP2 associated kinase 1)
- NR2C2 (nuclear receptor subfamily 2 group C member 2)
- GRIN2B (glutamate ionotropic receptor NMDA type subunit 2B)
- FSHB (follicle stimulating hormone subunit beta)
- HAS2 (hyaluronan synthase 2)
- SLC25A20 (solute carrier family 25 member 20)
- FAM9C (family with sequence similarity 9 member C)
- C8orf82 (chromosome 8 open reading frame 82)
- SLC1A2 (solute carrier family 1 member 2)
- FRRS1L (ferric chelate reductase 1 like)
- MAP3K9 (mitogen-activated protein kinase kinase kinase 9)

Weak evidence from PAR-CLIP, PMID 20371350 (3):
CCNT1, NUP50, TTC33

Weak evidence from PAR-CLIP, PMID 21572407 (7):
GAS1, FOXC1, MBD4, AMOT, GSG1, FAM229B, SLC2A3

Weak evidence from PAR-CLIP, PMID 22012620 (5):
ERGIC2 VCF1 STK4 SRSF10 SREK1IP1

Weak evidence from PAR-CLIP, PMID 22100165 (2):
SLC35G1, SLC7A6OS

Weak evidence from PAR-CLIP, PMID 22291592 (2):
- GCM2 (GCM transcription factor 2)
- UNC5C (unc-5 netrin receptor C)

Weak evidence from PAR-CLIP, PMID 23446348 (11):
GALK2, NNT, PLEKHG3, POLR3G, RPS4X, ZIC5, DNAH17, MTHFD2, CDC5L, DCAF4L1, LYPD6

Weak evidence from PAR-CLIP, PMID 23592263 (7):
PXK ANKRD40 REL ZNF460 ZDHHC20 NPEPPS NYX

Weak evidence from PAR-CLIP, PMID 24398324 (1):
RPS6KB1

Weak evidence from PAR-CLIP, PMID 26701625 (2):
- DNAJB14 (DnaJ heat shock protein family (Hsp40) member B14)
- VPS18 (VPS18 core subunit of CORVET and HOPS complexes)

Weak evidence from PAR-CLIP, PMID 27292025 (1):
- MAOA (monoamine oxidase A)

microRNA: hsa-miR-500a-5p
